A compound

## Properties
  Formula: C3H8N2O
  Exact mass: 88.0637
  Mol weight: 88.1084

The compound described above: N-Nitrosomethylethylamine
KEGG compound C19281

## Cross-references
  CAS: 10595-95-6
  PubChem: 124489953
  ChEBI: 82360
